Regulated entity: ACVR1C
Type: protein
Organism: Homo sapiens
Identifier: Q8NER5
Protein name: Activin receptor type-1C

Curated causal relations that act on it:
NODAL (Nodal homolog) up-regulates the activity of ACVR1C by binding.
  Evidence (PMID 15531507; Homo sapiens, epithelial ovarian cancer cell; Indirect_regulation of expression): Human activin receptor-like kinase 7 (ALK7), a type I receptor for Nodal. activation of the Nodal-ALK7 signaling pathway leads to induction of apoptosis and inhibition of cell proliferation.

SB 505124 (chemical) down-regulates ACVR1C by chemical inhibition.
  Evidence (Other; Homo sapiens; Selleck)